Ornithine decarboxylase (ODC1, UniProt P11926)

Organism: Homo sapiens
Cofactors: Pyridoxal 5'-phosphate
EC: 4.1.1.17
Copies in the complex: 2

Reactions catalysed
Ornithine => Putrescine + Carbon dioxide
Ornithine => Spermine + Spermidine + Putrescine